Leloup1998_CircClock_LD (BioModels BIOMD0000000171)

Organism: Drosophila melanogaster
Publication: PMID 9486845
Annotated as: KEGG dme04710, GO:0042752

Leloup and Goldbeter, 1998
This model was created after the article by Leloup and Goldbeter, J Biol Rhythms 1998, Vol:13(1),pp70-87, pubmedID: 9486845
A Model for Circadian Rhythms in Drosophila Incorporating the Formation of a Complex between the PER and TIM Proteins
The parameters and initial concentrations are taken to reproduce figs. 4 D,E,F in the publication.
For a simulation without light dependent degradation of TIM_pp, change the the parameter v_dT_fac to 1.
The light/dark phases length can be set using the parameter l_d .

Compartments: nucleus (size 1) GO:0005634; cytoplasm (size 1) GO:0005737

Species
- tim mRNA [cytoplasm]: symbol M_T; initial 1.41; CHEBI:33699; KEGG C02100
- per mRNA [cytoplasm]: symbol M_P; initial 0.09; CHEBI:33699; KEGG C02100
- TIM [cytoplasm]: symbol T0; initial 0.54; UniProt P49021 tim
- TIM-p [cytoplasm]: symbol T1; initial 0.79; UniProt P49021 tim; KEGG C00562
- TIM-pp [cytoplasm]: symbol T2; initial 4.65; UniProt P49021 tim
- PER [cytoplasm]: symbol P0; initial 0.02; UniProt P07663 per
- PER-p [cytoplasm]: symbol P1; initial 0.02; UniProt P07663 per; KEGG C00562
- PER-pp [cytoplasm]: symbol P2; initial 0.01; UniProt P07663 per; KEGG C00562
- PER_TIM complex cytoplasm [cytoplasm]: symbol C; initial 0.18; UniProt P07663 per; UniProt P49021 tim; GO:0043234
- PER_TIM complex nuclear [nucleus]: symbol CN; initial 1.2; UniProt P07663 per; UniProt P49021 tim; GO:0043234
- total TIM [cytoplasm]: symbol Tt; fixed; UniProt P49021 tim
- total PER [cytoplasm]: symbol Pt; fixed; UniProt P07663 per

Reactions
1. per transkription: (nothing) => per mRNA [cytoplasm]
   modifier: PER_TIM complex nuclear [nucleus] (lowers the rate)
   rate = v_sP * Ki_P^n / (Ki_P^n + CN^n)
   with v_sP (per_max_transkr_rate) = 0.8 nanomolperhour, Ki_P (per_inh_konstant) = 1 nanomoleperlitre
   GO:0009299
2. tim transkription: (nothing) => tim mRNA [cytoplasm]
   modifier: PER_TIM complex nuclear [nucleus] (lowers the rate)
   rate = v_sT * Ki_T^n / (Ki_T^n + CN^n)
   with v_sT (tim_max_transkr_rate) = 1 nanomolperhour, Ki_T (tim_inh_konstant) = 1 nanomoleperlitre
   GO:0009299
3. tim mRNA decay: tim mRNA [cytoplasm] => (nothing)
   rate = (v_mT / (K_mT + M_T) + kd) * M_T * cytoplasm
   with v_mT (M_T_mm_decay) = 0.7 nanoMperHour, K_mT (decay_KM_T) = 0.2 nanomoleperlitre
   GO:0006402
4. per mRNA decay: per mRNA [cytoplasm] => (nothing)
   rate = (v_mP / (K_mP + M_P) + kd) * M_P * cytoplasm
   with v_mP (max_M_P_decay_rate) = 0.8 nanoMperHour, K_mP (M_P_decay_Km) = 0.2 nanomoleperlitre
   GO:0006402
5. PER tranlation: (nothing) => PER [cytoplasm]
   modifier: per mRNA [cytoplasm] (raises the rate)
   rate = k_sP * M_P * cytoplasm
   with k_sP (PER_translation_rate) = 0.9 perhour
   GO:0006412
6. TIM translation: (nothing) => TIM [cytoplasm]
   modifier: tim mRNA [cytoplasm] (raises the rate)
   rate = k_sT * M_T * cytoplasm
   with k_sT (TIM_translation_rate) = 0.9 perhour
   GO:0006412
7. PER decay: PER [cytoplasm] => (nothing)
   rate = kd * P0 * cytoplasm
   GO:0030163
8. PER-p decay: PER-p [cytoplasm] => (nothing)
   rate = kd * P1 * cytoplasm
   GO:0030163
9. PER-pp decay: PER-pp [cytoplasm] => (nothing)
   rate = kd * P2 * cytoplasm
   GO:0030163
10. TIM decay: TIM [cytoplasm] => (nothing)
   rate = kd * T0 * cytoplasm
   GO:0030163
11. TIM-p decay: TIM-p [cytoplasm] => (nothing)
   rate = kd * T1 * cytoplasm
   GO:0030163
12. TIM-pp decay: TIM-pp [cytoplasm] => (nothing)
   rate = kd * T2 * cytoplasm
   GO:0030163
13. Per_TIM complex formation: PER-pp [cytoplasm] + TIM-pp [cytoplasm] => PER_TIM complex cytoplasm [cytoplasm]
   rate = (k3 * T2 * P2 - k4 * C) * cytoplasm
   with k3 (T_P_ass_rate) = 1.2 pernMperHour, k4 (C_diss_rate) = 0.6 perhour
   GO:0043241, GO:0006461
14. cytopl. PER_TIM compl. decay: PER_TIM complex cytoplasm [cytoplasm] => (nothing)
   rate = kd_C * C * cytoplasm
   with kd_C (C_decay_rate) = 0.01 perhour
   GO:0030163
15. nuclear PER_TIM compl. decay: PER_TIM complex nuclear [nucleus] => (nothing)
   rate = kd_CN * CN * nucleus
   with kd_CN (CN_decay_rate) = 0.01 perhour
   GO:0030163
16. PER_TIM complex shuttling: PER_TIM complex cytoplasm [cytoplasm] <=> PER_TIM complex nuclear [nucleus]
   rate = k1 * C * cytoplasm - k2 * CN * nucleus
   with k1 (C_import_rate) = 1.2 perhour, k2 (C_export_rate) = 0.2 perhour
   GO:0006606, GO:0006611, GO:0006886
17. PER phosphorylation: PER [cytoplasm] => PER-p [cytoplasm]
   rate = V_1P * P0 / (K_1P + P0) * cytoplasm
   with V_1P (P0_phos_rate) = 8 nanoMperHour, K_1P (P0_kinase_KM) = 2 nanomoleperlitre
   EC 2.7.11.1, KEGG R00162, GO:0006468
18. PER-p phosphorylation: PER-p [cytoplasm] => PER-pp [cytoplasm]
   rate = V_3P * P1 / (K_3P + P1) * cytoplasm
   with V_3P (P1_phosph_rate) = 8 nanoMperHour, K_3P (P1_kinase_KM) = 2 nanomoleperlitre
   EC 2.7.11.1, KEGG R00162, GO:0006468
19. PER-p dephosphorylation: PER-p [cytoplasm] => PER [cytoplasm]
   rate = V_2P * P1 / (K_2P + P1) * cytoplasm
   with K_2P (P1_phosphatase_KM) = 2 nanomoleperlitre, V_2P (P1_dephos_rate) = 1 nanoMperHour
   EC 3.1.3.16, GO:0006470
20. PER-pp dephosphorylation: PER-pp [cytoplasm] => PER-p [cytoplasm]
   rate = V_4P * P2 / (K_4P + P2) * cytoplasm
   with V_4P (P2_dephos_rate) = 1 nanoMperHour, K_4P (P2_phosphatase_KM) = 2 nanomoleperlitre
   EC 3.1.3.16, GO:0006470
21. TIM phosphorylation: TIM [cytoplasm] => TIM-p [cytoplasm]
   rate = V_1T * T0 / (K_1T + T0) * cytoplasm
   with V_1T (T0_phos_rate) = 8 nanoMperHour, K_1T (T0_kinase_KM) = 2 nanomoleperlitre
   EC 2.7.11.1, KEGG R00162, GO:0006468
22. TIM-p phosphorylation: TIM-p [cytoplasm] => TIM-pp [cytoplasm]
   rate = V_3T * T1 / (K_3T + T1) * cytoplasm
   with V_3T (T1_phosph_rate) = 8 nanoMperHour, K_3T (T1_kinase_KM) = 2 nanomoleperlitre
   EC 2.7.11.1, KEGG R00162, GO:0006468
23. TIM-p dephosphorylation: TIM-p [cytoplasm] => TIM [cytoplasm]
   rate = V_2T * T1 / (K_2T + T1) * cytoplasm
   with K_2T (T1_phosphatase_KM) = 2 nanomoleperlitre, V_2T (T1_dephos_rate) = 1 nanoMperHour
   EC 3.1.3.16, GO:0006470
24. TIM-pp dephosphorylation: TIM-pp [cytoplasm] => TIM-p [cytoplasm]
   rate = V_4T * T2 / (K_4T + T2) * cytoplasm
   with V_4T (T2_dephos_rate) = 1 nanoMperHour, K_4T (T2_phosphatase_KM) = 2 nanomoleperlitre
   EC 3.1.3.16, GO:0006470
25. TIM-pp light deactivation: TIM-pp [cytoplasm] => (nothing)
   rate = v_dT * T2 / (K_dT + T2) * cytoplasm
   with K_dT (T2_light_deact_KM) = 0.2 nanomoleperlitre
   GO:0030163
26. PER-pp light deactivation: PER-pp [cytoplasm] => (nothing)
   rate = v_dP * P2 / (K_dP + P2) * cytoplasm
   with v_dP (P2_light_deactivation_rate) = 2 nanoMperHour, K_dP (P2_light_deactivation_KM) = 0.2 nanomoleperlitre
   GO:0030163

Rules and equations
- Tt = T0 + T1 + T2 + C + CN * nucleus / cytoplasm
- Pt = P0 + P1 + P2 + C + CN * nucleus / cytoplasm
- v_dT = (1 + (v_dT_fac - 1) * ceiling(sin(time / l_d * pi) * 0.9)) * v_dT_dark

Parameters
n (transkr_rep_hill_coefficient) = 4; kd (degradation_rate) = 0.01 perhour; l_d (light_dark_period) = 12 hours; v_dT_fac (v_dT_fold_incr_during_light) = 2; v_dT_dark (v_dT_value_darkness) = 2 nanoMperHour